Oxidative phosphorylation in Hippopotamus amphibius (Hippopotamus)

Class: Energy metabolism

Member: Cytochrome c oxidase subunit 1, gene MT-CO1, UniProt Q9ZZY9, EC 7.1.1.9
  4 Fe(II)-[cytochrome c] + O2 + 8 H(+)(in) => 4 Fe(III)-[cytochrome c] + 2 H2O + 4 H(+)(out) [RHEA:11436]
  Cofactors: heme, Cu cation
  Location: Mitochondrion inner membrane; Multi-pass membrane protein
  Evidence for the pathway: by similarity
